HMBS (Homo sapiens): relations recorded in HumanCyc
These relations were computed from reaction records, so a cited paper may support only one of the underlying steps.

HMBS catalyses a step that precedes the step catalysed by CPS1 [PMID 6249820, 6769048, 7248316]; GLUL [PMID 2875434, 6769048, 7354069, 8551033, 9359847, 12773194 and 2 more]; GMPR [PMID 6769048]; GMPR2 [PMID 6769048]; GNPDA1 [PMID 6769048]; GNPDA2 [PMID 6769048].